Caption: Steroidogenesis pathway
Paper: Adrenal Insufficiency Due to Inhaled Etomidate in Electronic Cigarettes. Eng-Loon Tng, et al. AACE Endocrinol Diabetes. 2026;13(3). PMC13221936, F1
Pathway figure: Adrenal Insufficiency Due to Inhaled Etomidate in Electronic Cigarettes
